Self-assembling nanoparticles encapsulating zoledronic acid revert multidrug resistance in cancer cells
Self-assembling nanoparticles encapsulating zoledronic acid revert multidrug resistance in cancer cells. Joanna Kopecka, et al. Oncotarget. 2015 Oct 13;6(31):31461-31478. PMC4741618, F8

Self-assembling nanoparticles encapsulating zoledronic acid (NZ) inhibit the farnesyl pyrophosphate synthase (FPPS) step in the mevalonate (Mev) pathway. So doing, NZ reduces the Ras/ERK1/2/HIF-1α-mediated transcription of P-glycoprotein (Pgp), the transcription of glycolytic genes, the synthesis of ubiquinone (UQ) and the mitochondrial electron flux, thus limiting the supply of ATP for Pgp, multidrug resistance related proteins (MRPs) and breast cancer resistance protein (BCRP). Overall these events increase the intracellular retention and toxicity of chemotherapeutic drugs (d).

Possible Homo sapiens genes, matched automatically to the figure's text: KRAS, HRAS, PGP, MRPS7, ABCG2, NRAS
